expression of diptericin ( Drosophila Toll-like receptor signaling )

Organism: Drosophila melanogaster
Source: INOH (Pathway Commons 12) P43

References, PMID: 10409696

Steps (the source gives no order):

1. Binding
Reaction: diptericin [chromatin] + DIF dimer [nucleus] -> DIF:diptericin [nucleus]
Where:
  diptericin = complex of coding region (IGS_0000077) (DNA), NF-kappaB binding sequence (IGS_0000010) (DNA)
  DIF dimer = complex of DIF, DIF
  DIF:diptericin = complex of DIF dimer, diptericin
References, PMID: 10409696

2. Translation
Template: mRNA (IGS_0000040)
Product: Diptericin (DptA)
Location: cytosol
References, PMID: 10409696, 12495727

Members (2): Dif, DptA
Homo sapiens genes: IGS_0000010, IGS_0000040, IGS_0000077